# WOX_GENE_FAMILY

Organism: Arabidopsis thaliana
Source: PlantGSEA

WOX gene family

Genes (15):
- WOX7 (WUSCHEL related homeobox 7)
- HB-3
- WOX4 (WUSCHEL related homeobox 4)
- WOX5 (WUSCHEL related homeobox 5)
- PFS2 (Homeodomain-like superfamily protein)
- WOX14 (WUSCHEL related homeobox 14)
- WOX11 (WUSCHEL related homeobox 11)
- WOX12 (WUSCHEL related homeobox 12)
- WOX10 (WUSCHEL related homeobox 10)
- WOX8 (WUSCHEL related homeobox 8)
- WUS (Homeodomain-like superfamily protein)
- WOX2 (WUSCHEL related homeobox 2)
- PRS (Homeodomain-like superfamily protein)
- WOX13 (WUSCHEL related homeobox 13)
- WOX1 (WUSCHEL related homeobox 1)

Collection: other
